# breast cancer metastasis-suppressor 1 and related proteins
KEGG ortholog K19196
Symbol: BRMS1

Functional classification:
  KEGG Orthology (KO) > Brite Hierarchies > Protein families: genetic information processing > Chromosome and associated proteins
  Chromosome and associated proteins > Eukaryotic type > Histone modification proteins > HDAC complexes > Sin3A-HDAC complex

Genes in model organisms:
  Homo sapiens (human): BRMS1, BRMS1L
  Mus musculus (house mouse): Brms1, Brms1l
  Drosophila melanogaster (fruit fly): Brms1
  Rattus norvegicus (rat): Brms1, Brms1l
  Danio rerio (zebrafish): brms1lb, brms1, brms1la

References:
  Meehan WJ et al. Breast cancer metastasis suppressor 1 (BRMS1) forms complexes with retinoblastoma-binding protein 1 (RBP1) and the mSin3 histone deacetylase complex and represses transcription. J Biol Chem 279:1562-9 (2004) doi:10.1074/jbc.M307969200
